Curated chemical-gene interactions, Comparative Toxicogenomics Database
Organism: Rattus norvegicus

The compound results in decreased secretion of protein:
- INS (PMID 15071362)

Interactions in context:
- ADORA2A protein affects the reaction [[the compound binds to and results in increased activity of NISCH protein] which results in decreased susceptibility to Ethanol] (PMID 22613216)
- 1,3-dipropyl-8-cyclopentylxanthine inhibits the reaction [[the compound binds to and results in increased activity of NISCH protein] which results in decreased susceptibility to Ethanol] (PMID 22613216)
- Caffeine inhibits the reaction [[the compound binds to and results in increased activity of NISCH protein] which results in decreased susceptibility to Ethanol] (PMID 22613216)
- [the compound binds to and results in increased activity of NISCH protein] which results in decreased susceptibility to Ethanol (PMID 22613216)

Effects on cell and tissue processes:
- the compound results in decreased regulation of blood pressure, in Cardiovascular System (PMID 8827948)
- the compound results in decreased regulation of heart rate, in Cardiovascular System (PMID 8827948)

Compound: moxonidine (MeSH C043482)
